Vasn (MGI:MGI:2177651)
Organism: Mus musculus
Type: Gene Ontology causal activity model

Annotated activities:
- Vasn acts causally upstream of or within cellular response to redox state (occurs in fibroblast) [mutant phenotype: PMID 21658601]
- Vasn acts causally upstream of or within cellular response to hypoxia (occurs in liver) [mutant phenotype: PMID 21658601]
- Vasn acts causally upstream of or within cellular response to hypoxia (occurs in testis) [mutant phenotype: PMID 21658601]
- Vasn has protein binding; input Txn2; occurs in fibroblast [physical interaction: PMID 21658601]
Other statements:
- Vasn (located in mitochondrion (part of fibroblast)) [direct assay: PMID 21658601]
- Vasn (located in plasma membrane (part of fibroblast)) [direct assay: PMID 21658601]